Panobinostat
Drosophila melanogaster, Comparative Toxicogenomics Database, MeSH D000077767

Panobinostat results in increased acetylation of protein:
- cnc (PMID 27233051)

Interactions in context:
- Panobinostat promotes the reaction [FS(1)H protein binds to CNC protein] (PMID 27233051)
